Text mining of the figure suggests these Homo sapiens genes: TLR2, CGAS, TLR7, TLR8

Caption: Effects of distinct molecules produced by stressed cancer cells on NK cell-mediated functions. (a) Exosomes expressing NKG2D ligands induce NKG2D downmodulation leading to an impairment of NKG2D-mediated cytotoxicity. (b) Exosomes expressing HSP70 engage TLR2 expressed on distinct innate immune cell populations as indicated. The direct TLR2 engagement on NK cells induces cellular activation. In contrast, TLR2 triggering on MDCSs induces the production of immunosuppressive factors that can impair NK cell activity. (c) Specific miRNAs can engage TLR8 expressed by macrophages leading to inflammatory cytokine production or TLR7 on plasmacytoid DCs leading to type I IFN production, that in turn contribute to NK cell activation. (d) Double strand DNA (dsDNA) accumulates in the cytoplasm of cancer cells in response to stress stimuli where it activates the cGAS/STING pathway leading to type I IFN production; in turn, dsDNA is packaged into exosomes and released in the tumor microenvironment where it is taken up by DCs that produce type I IFNs with a mechanism dependent on the cGAS/STING pathway. Type I IFNs, produced either by stressed cancer cells or DCs, activate NK cell-mediated functions, including cytotoxicity and cytokine production. “T” means inhibition. NK, Natural Killer; HSP70, Heat shock protein 70; NKG2D, NK group 2 member D; TLR2, Toll-like receptor 2; MDSCs, Myeloid suppressor cells; IFN, interferon; cGAS, Cyclic guanosine monophosphate (GMP)-adenosine monophosphate synthase; STING, stimulator of IFN gene.
Paper: Cancer Exosomes as Conveyors of Stress-Induced Molecules: New Players in the Modulation of NK Cell Response. Elisabetta Vulpis, et al. Int J Mol Sci. 2019 Feb;20(3):611. PMC6387166, Figure 1
Pathway figure: Effects of distinct molecules produced by stressed cancer cells on NK cell-mediated functions
